Reaction: NADH (MNXM10) + eicosanoyl-CoA (MNXM1103962) + acetyl-CoA (MNXM1104266) + H(+) (MNXM1) + H2O2 (MNXM732620) = docosanoyl-CoA (MNXM726559) + CoA (MNXM727276) + O2 (MNXM735438) + NAD(+) (MNXM8) + H2O (WATER)
Mass and charge balanced.
Compounds:
- NADH (MNXM10; chebi:57945), C21H27N7O14P2, charge -2, SMILES NC(=O)C1=CN([C@@H]2O[C@H](COP(=O)([O-])OP(=O)([O-])OC[C@H]3O[C@@H](N4C=NC5=C4N=CN=C5N)[C@H](O)[C@@H]3O)[C@@H](O)[C@H]2O)C=CC1
- eicosanoyl-CoA (MNXM1103962; chebi:57380), C41H70N7O17P3S, charge -4, SMILES CCCCCCCCCCCCCCCCCCCC(=O)SCCNC(=O)CCNC(=O)[C@H](O)C(C)(C)COP(=O)([O-])OP(=O)([O-])OC[C@H]1O[C@@H](N2C=NC3=C2N=CN=C3N)[C@H](O)[C@@H]1OP(=O)([O-])[O-]
- acetyl-CoA (MNXM1104266; chebi:57288), C23H34N7O17P3S, charge -4, SMILES CC(=O)SCCNC(=O)CCNC(=O)[C@H](O)C(C)(C)COP(=O)([O-])OP(=O)([O-])OC[C@H]1O[C@@H](N2C=NC3=C2N=CN=C3N)[C@H](O)[C@@H]1OP(=O)([O-])[O-]
- H(+) (MNXM1; mnx:PROTON), H, charge 1, SMILES [H+]
- H2O2 (MNXM732620; chebi:16240), H2O2, charge 0, SMILES [H]OO[H]
- docosanoyl-CoA (MNXM726559; chebi:65059), C43H74N7O17P3S, charge -4, SMILES CCCCCCCCCCCCCCCCCCCCCC(=O)SCCNC(=O)CCNC(=O)[C@H](O)C(C)(C)COP(=O)([O-])OP(=O)([O-])OC[C@H]1O[C@@H](N2C=NC3=C2N=CN=C3N)[C@H](O)[C@@H]1OP(=O)([O-])[O-]
- CoA (MNXM727276; chebi:57287), C21H32N7O16P3S, charge -4, SMILES CC(C)(COP(=O)([O-])OP(=O)([O-])OC[C@H]1O[C@@H](N2C=NC3=C2N=CN=C3N)[C@H](O)[C@@H]1OP(=O)([O-])[O-])[C@@H](O)C(=O)NCCC(=O)NCCS
- O2 (MNXM735438; chebi:15379), O2, charge 0, SMILES O=O
- NAD(+) (MNXM8; chebi:57540), C21H26N7O14P2, charge -1, SMILES NC(=O)C1=CC=C[N+]([C@@H]2O[C@H](COP(=O)([O-])OP(=O)([O-])OC[C@H]3O[C@@H](N4C=NC5=C4N=CN=C5N)[C@H](O)[C@@H]3O)[C@@H](O)[C@H]2O)=C1
- H2O (WATER; mnx:WATER), H2O, charge 0, SMILES [H]O[H]

The same reaction in each source database:
- BiGG: Acetyl-CoA + Hydrogen peroxide + H+ + Nicotinamide adenine dinucleotide - reduced + Arachidyl coenzyme A = Coenzyme A + H2O H2O + Nicotinamide adenine dinucleotide + O2 O2 + Docosanoyl Coenzyme A
- VMH: Nicotinamide adenine dinucleotide + Coenzyme A + O2 + Water + docosanoylcoa => h + Nicotinamide adenine dinucleotide - reduced + Acetyl-CoA + Hydrogen peroxide + arachidyl coenzyme A

Names: Fatty Acid Beta Oxidation (C22->C20), Peroxisomal

Source identifiers: BiGG FAOXC22C20x, VMH FAOXC22C20x
MetaNetX MNXR157396
